fenvalerate
Cyprinus carpio, Comparative Toxicogenomics Database, MeSH C017690

Fenvalerate results in increased activity of protein:
- GOT1, GPT (PMID 1953805)
